Pathway figure: The hybrid pyrroloisoindolone-dehydropyrrolizine alkaloid (-)-chlorizidine A targets proteins within the glycolytic pathway
Paper: The hybrid pyrroloisoindolone-dehydropyrrolizine alkaloid (-)-chlorizidine A targets proteins within the glycolytic pathway. Xavier Álvarez-Micó, et al. Chembiochem. ;16(14):2002-2006. PMC4835225, F7

Caption: Synthesis of probe 8 by the esterification of 1 with IAF tag 6. Methyl ester 7 was prepared as a negative control for the IAF tag. NMR analyses suggested the presence of both C6 and C8 isomers as duplicate peaks were observed at proximal positions, H9/C9 and H10/C10, while single peaks at remote positions such as H1/C1 and H13/C13 (see Supporting Information).
